HER2-amplified breast cancer: mechanisms of trastuzumab resistance and novel targeted therapies
HER2-amplified breast cancer: mechanisms of trastuzumab resistance and novel targeted therapies. Devika Gajria, et al. Expert Rev Anticancer Ther. ;11(2):263-275. PMC3092522, F1

(A) HER2 signal transduction. Activation of the receptor tyrosine kinase occurs by homodimerization or heterodimerization with other HER family members. Activated HER2 initiates downstream signaling through the PI3K–AKT–mTOR pathway, promoting cell proliferation and survival. (B) Downstream activation of the PI3K pathway. PI3K is composed of an 85-kD regulatory subunit and a 110-kD catalytic subunit (PIK3CA), and upon subunit catalyzes phosphorylation of phosphatidylinositol bisphosphate at the membrane (PIP2) to phosphatidylinositol triphosphate promotes membrane localization and activation of downstream effector proteins such as AKT that stimulate cell proliferation. (PIP3). PIP3 or loss of PTEN result PTEN is a negative regulator of PI3K signaling that dephosphorylates PIP3 into PIP2. Activating mutations in PIK3CA in constitutive activation of the PI3K pathway and clinical resistance to trastuzumab therapy. (C) Accumulation of p95-HER2. The constitutively active truncated form of HER2, p95-HER2, lacks the trastuzumab-binding site. The intracellular kinase downstream signaling in the presence of trastuzumab, leading to increased cell proliferation. (D) Increased signaling from alternative receptors. Overexpression or activation of other receptors may drive growth factor signaling, either through trastuzumab-insensitive dimers with HER2 or in a HER2-independent fashion.

Possible Homo sapiens genes, matched automatically to the figure's text: PTEN, MTOR, IGF1R
